EC 3.4.22.15: cathepsin L (BRENDA) (part 15 of 22)

Function:
- secreted 32 kDA cathepsin is 10times more active than intracellular 34 kDa cathepsin. Membrane trafficking of active 32-kDa cathepsin L, overview; Homo sapiens [BRENDA reference 755110]
- the catalytic triad is formed by conserved residues Cys177, His318, and Asn338; Clonorchis sinensis [Ma 2019]
- the conserved catalytic triad is formed by residues Cys134, His273, and Asn293. The mature enzyme of abalone contains a Gln128 residue forming an oxyanion hole and a highly conserved catalytic triad, which are crucial for the stabilization of three-dimensional structure of cathepsin L. Six potential substrate binding sites are detected: Leu178, Met179, Ala244, Leu272, Gly274, and Gln320; Haliotis discus hannai [Shen 2015]
- cathepsin L's structure reveals the fold of the papain-like enzyme composed of two domains named left (L-) and right (R-). The L-domain is alpha-helical, whereas the R-domain forms a beta-barrel fold. Between the two domains, locates a V-shaped active site cleft on which the L- and R-domain catalytic residues C25 and H163 are positioned; Homo sapiens [Sosnowski 2016]
- enzyme TsolCL has cathepsin L-conserved amino acid residues in the catalytic site, i.e. Gln8, Cys14, His159, Asn179 and Trp181, and the motif GCNGG. TsolCL is able to distinguish circulating IgG antibodies between healthy animals and naturally infected pigs with cysticercosis; Taenia solium [Leon-Janampa 2019]
- evolution (cathepsin L is a member of the cysteine cathepsin protease family); Homo sapiens [Dana 2019]
- evolution (cathepsin L-like protease is an important member of the papain-like cysteine protease and plays numerous indispensable roles in the biology of parasitic organisms); Clonorchis sinensis [Ma 2019]
- evolution (the enzyme sequence comtains conserved ERFNIN, GNYD, and GCGG motifs, which are characteristics of cathepsin L); Haliotis discus hannai [Shen 2015]
- malfunction (ablation of cathepsin L in a cystatin M/E-deficient background (Cst6-/-Ctsl-/-double-knockout mice) restores viability and results in normalization of stratum corneum morphology); Mus musculus [Zeeuwen 2010]
- malfunction (cathepsin L knockout mouse brains show extensive decreases in dynorphin A, dynorphin B, and alpha-neoendorphin that are reduced by 75%, 83%, and 90%, respectively); Mus musculus [Minokadeh 2010]
- malfunction (cathepsin L pharmacological inhibition significantly attenuates lysosomal membrane permeabilization, mitochondrial membrane permeabilization, and apoptosis); Rattus norvegicus [Almaguel 2010]
- malfunction (deficiency for cathepsin L promotes enhanced tumor progression and metastasis in mouse epidermis, Ctsl deficiency potentiates neoplastic progression in K14-HPV16 transgenic mice but does not alter immune cell infiltration or angiogenesis during neoplastic progression in HPV16 mice); Mus musculus [Dennemaerker 2010]
- malfunction (in cathepsin L knockou mice, brain levels of (Met)enkephalin are reduced to 44%, brain levels of neuropeptide Y are reduced to 22%, brain levels of cholecystokinin are reduced to 75%, brain levels of dynorphin A are reduced to 25% , brain levels of dynorphin B are reduced to 17%, brain levels of alpha-neoendorphin are reduced to 10%, brain levels of adrenocorticotropin hormone are reduced to 23%, brain levels of beta-endorphin are reduced to 18%, and brain levels of alpha-MSH are reduced to 7% of the wild type level); Mus musculus [Hook 2012]
- malfunction (in cathepsin L knockout mice, cholecystokinin 8 levels are substantially reduced in brain cortex by an average of 75%); Mus musculus [Beinfeld 2009]
- malfunction (inhibition of cathepsin L by specific inhibitors results in a significant decrease of intraocular neovascularization, a similar decrease of neovascularization is found in cathepsin L-deficient mice); Mus musculus [Shimada 2010]
- malfunction (inhibition of cathepsin L can decrease metastatic tumor development); Homo sapiens [Lankelma 2010]
- malfunction (inhibition of cathepsin L results in a decrease in tumor cell migration); Homo sapiens [Fortenberry 2010]
- malfunction (severity of pancreatitis is reduced in cathepsin L-deficient mice, whereas apoptosis and intrapancreatic trypsin activity are increased); Homo sapiens [Wartmann 2010]
- malfunction the C25S mutation abolishes the enzyme activity; Homo sapiens [Sosnowski 2016]
- metabolism (CathL acts as an extracellular ligand and plays an important pro-angiogenic, and thus pro-metastatic, role during epithelial ovarian cancer metastasis to the omentum, by activating the omental microvasculature); Homo sapiens [Pranjol 2019]
- physiological function (CatL cleavage of Zaire Ebola virus glycoprotein exposes its receptor-binding domain, thereby facilitating access to a putative cellular receptor in steps that lead to membrane fusion); Homo sapiens [Hood 2010]
- physiological function (Ctsl is critical for the termination of growth factor signaling in the endosomal/lysosomal compartment of keratinocytes and, therefore, functions as an anti-tumor protease); Mus musculus [Dennemaerker 2010]
- physiological function (cat L mediates resveratrol-induced apoptotic cell death in cervical cancer cells); Homo sapiens [Hsu 2009]
- physiological function (cathepsin L (CathL) is a cysteine endopeptidase, that physiologically plays an important role in degrading endocytosed proteins as well as intracellular proteins. Cathepsin L induces proangiogenic changes in human omental microvascular endothelial cells via activation of the ERK1/2 pathway. Epithelial ovarian cancer (EOC) cells secrete a range of factors with potential pro-angiogenic activity, in disease-relevant human omental microvascular endothelial cells (HOMECs), including the lysosomal protease cathepsin L (CathL), potential pro-proliferative and pro-migratory effects of CathL in HOMECs and the activated signalling pathways. CathL activates the proliferative kinases ERK1/2 and AKT); Homo sapiens [Pranjol 2019]
- physiological function (cathepsin L activity is required for calicivirus replication); feline calicivirus, Murine norovirus 1, Porcine enteric sapovirus [Shivanna 2014]
- physiological function (cathepsin L does not seem to play a general role in the degradation of proteins in the lumen of autophagosomes, but is involved more specifically in the degradation of autophagosomal membrane markers); Homo sapiens [Ueno 2009]
- physiological function (cathepsin L functions as a major protease responsible for cholecystokinin 8 production in mouse brain cortex, and participates with prohormone convertase 1/3 for cholecystokinin 8 production in pituitary cells); Mus musculus [Beinfeld 2009]
- physiological function (cathepsin L in secretory vesicles functions as a key protease for proteolytic processing of proneuropeptides (including enkephalin, neuropeptide Y, dynorphins, cholecystokinin, and others) and prohormones into active neuropeptides that are released to mediate cell-cell communication in the nervous system for neurotransmission. Cathepsin L is a key protease responsible for cholecystokinin 8 production in brain); Mus musculus [Hook 2012]
- physiological function (cathepsin L inactivates trypsinogen and counteracts the ability of cathepsin B to form active trypsin); Homo sapiens [Wartmann 2010]
- physiological function (cathepsin L is an immune-related protein in Pacific abalone. The expression and enzyme activity of cathepsin L are significantly upregulated in hepatopancreas at 8 h following Vibrio parahaemolyticus infection); Haliotis discus hannai [Shen 2015]
- physiological function (cathepsin L is involved in bone remodeling processes and contributes to facilitate bone metastasis formation); Homo sapiens [Leto 2010]
- physiological function (cathepsin L is required for ecotropic murine leukemia virus infection in NIH-3T3 cells); Mus musculus [Yoshii 2009]
- physiological function (cathepsin L participates in the remodeling of the midgut through dissociation of midgut cells and activation of apoptosis via caspase-1. Har-CatL can cleave pro-caspase-1 into the mature peptide, caspase-1 activity is regulated by Har-CatL. Enzyme Har-CatL regulates the dissociation and apoptosis of the larval midgut epithelium for midgut remodeling. Har-CatL-like expression is involved in midgut metamorphosis via degradation of intracellular and extracellular proteins); Helicoverpa armigera [Yang 2017]
- physiological function (cathepsin L plays a critical role in intraocular angiogenesis); Mus musculus [Shimada 2010]
- physiological function (cathepsin L plays a minimal, if any, role in Ebola virus infection in human dendritic cells); Homo sapiens [Martinez 2010]
- physiological function (cathepsin L plays a prominent role, jointly with PC1/3 and PC2, for production of dynorphins in brain); Mus musculus [Minokadeh 2010]
- physiological function (cathepsin L plays a role in glutamate receptor-induced nuclear factor-kappa B activation and excitotoxicity in rat striatal neurons); Rattus norvegicus [Wang 2013]
- physiological function (cathepsin L plays a role in the immune system, in particular by degrading the invariant chain in MHC class II processing. Cathepsin L plays a part in recycling processes during axon outgrowth and synapse formation in the developing postnatal central nervous system); Homo sapiens [Lankelma 2010]
- physiological function (enzyme CsCPL might participate in the catabolism of host proteins for nutrition during the parasitic life cycle of Clonorchis sinensis); Clonorchis sinensis [Ma 2019]
- physiological function (granule-bound cathepsins are essential for processing perforin to its active form, and CatL is an important, but not exclusive, participant in this process); Mus musculus, Homo sapiens [Konjar 2010]
- physiological function (nuclear cathepsin L activity is required for cell cycle progression of colorectal carcinoma cells. The activity of cathepsin L is high in the nucleus of colorectal carcinoma cells because of lacking stefin B inhibitory activity. Nuclear cathepsin L accelerates cell cycle progression of HCT116 cells. Cysteine cathepsins may play significant roles in carcinogenesis due to deregulated trafficking); Homo sapiens [Tamhane 2016]
- physiological function (the cystatin M/E-cathepsin L balance is essential for tissue homeostasis in epidermis, hair follicles, and cornea. Activation of cathepsin D and transglutaminase-1 are downstream events, dependent of cathepsin L activity); Mus musculus [Zeeuwen 2010]
- physiological function (the cysteine protease cathepsin L is a matrix-degrading enzyme known to be increased in chronic inflammation. Cathepsin L is highly expressed in the foot processes of podocytes in the kidney, which serves as an ultrafiltration barrier. It contributes to glomerular filtration barrier dysfunction through enhanced production of reactive oxygen species and the cleavage of the large GTPase dynamin as well as synaptopodin in podocytes. Cathepsin L is also upregulated in the setting of inflammation as a feature of chronic kidney disease (CKD). Proteinuria severity in CKD patients might correlate with increased serum levels of cathepsin L. Long-term increased tubular protein load further increases cathepsin L activity in the proximal tubule and degrades tubular protein in the progression of CKD. Patients with severe proteinuria have a higher cathepsin L activity compared to those with moderate or mild proteinuria. Association between serum cathepsin L activity and biochemical indicators, overview); Homo sapiens [Cao 2017]
- physiological function (the enzyme plays a role in host tissue migration and immune evasion); Fasciola gigantica [Sansri 2013]
- physiological function (the mature enzyme is mainly involved in penetration and immune response evasion of the host); Fasciola hepatica [Hernandez Alvarez 2015]
- physiological function cathepsin L is a ubiquitously expressed papain-like cysteine protease involved in the endosomal degradation of proteins and has numerous roles in physiological and pathological processes, such as arthritis, osteoporosis, and cancer; Homo sapiens [Sosnowski 2016]

Expression:
- expression of cathepsin L is not elevated in non-malignant tumor cells; Homo sapiens [Lankelma 2010]
- down-regulated (fasting-induced cathepsin L expression is suppressed in the skeletal muscle of skeletal-muscle specific Foxo1-knockout mice and in the skeletal muscle of DN-FOXO1 mice); Mus musculus [Yamazaki 2010]
- down-regulated (pretreatment of rats or primary DA neurons with 200 nM olomoucine results in a partial blockade of nuclear translocation of cathepsin L after 12 h 0.008 mg 6-hydroxydopamine exposure); Rattus norvegicus [Fei 2009]
- down-regulated (proteolytic activity is reduced by the administration of phage clones of cathepsin L mimotopes); Fasciola hepatica [Villa-Mancera 2011]
- up-regulated (CTSL1 mRNA is upregulated by P4 in endometrium); Sus scrofa [Song 2010]
- up-regulated (Har-CatL can be upregulated by hormone 20-hydroxyecdysone); Helicoverpa armigera [Yang 2017]
- up-regulated (a significantly increased extracellular release of cathepsin L is observed after repeated irradiation with UVA up to four times); Homo sapiens [Klose 2010]
- up-regulated (after Aeromonas hydrophila stimulation, the mRNA expression is up-regulated in hemocytes and hepatopancreas); Cristaria plicata [Hu 2014]
- up-regulated (cathepsin L increased level follows active Ras overexpression, the p38 MAPK inhibitor SB203580 produces an increase of cathepsin L content); Homo sapiens [Urbanelli 2010]
- up-regulated (cathepsin L mRNA expression is markedly increased in the skeletal muscle during fasting. The mouse Ctsl promoter is activated by FOXO1); Mus musculus [Yamazaki 2010]
- up-regulated (chronic sun exposure causes an increase in Cat L activity); Homo sapiens [Yamaguchi 2009]
- up-regulated (expression of cathepsin L is elevated in cancer); Homo sapiens [Lankelma 2010]
- up-regulated (increased immunoreactivities of cathepsin L is seen in the impaired substantia nigra after 12 h 0.008 mg 6-hydroxydopamine treatment); Rattus norvegicus [Fei 2009]
- up-regulated (mRNA expression is responsive in hemocytes to a Vibrio anguillarum challenge. CatL expression is upregulated as soon as 2 h postinjection, and peaks to 12.1fold that of the vehicle control after 8 h); Eriocheir sinensis [Li 2010]
- up-regulated (proteolytic activity increases at 3 days after blood feeding and reaches its maximum at 5 days after feeding, declining thereafter); Triatoma brasiliensis [Waniek 2012]
- up-regulated (the expression and enzyme activity of cathepsin L are significantly upregulated in hepatopancreas at 8 h following Vibrio parahaemolyticus infection); Haliotis discus hannai [Shen 2015]
- up-regulated (the protein of cathepsin L is overexpressed in 47% primary tumor tissues, and in 89% metastatic cervical lymph node samples); Homo sapiens [Xu 2009]
- up-regulated (upregulation of osteoclast cathepsin L activity and secretion occurs by cytokines promoting bone resorption, c-Src tyrosine kinase, interleukin-1alpha, interleukin-6, and tumor necrosis factor-alpha. Intracellular expression levels of cathepsin L are upregulated in many human tumors. In U-87MG glioblastoma cells, vascular endothelial growth factor upregulates at transcriptional level cathepsin L); Homo sapiens [Leto 2010]

Localisation:
- cathepsin L is a lysosomal enzyme that is synthesized as a preproform and processed into a 41-kDa proform in the Golgi apparatus. The proform has two fates: to be targeted to lysosomes and to be secreted out of the cells; Homo sapiens [BRENDA reference 755110]
- enzyme has a putative transmembrane domain, which is cleaved from the mature enzyme. No membrane localization is detected; Toxoplasma gondii [Huang 2009]
- enzyme is found to be associated with the S-layer proteins, mostly as a nonmature species; Clostridioides difficile [Janoir 2007]
- the enzyme is secreted from mammary gland; Rattus norvegicus [Recklies 1985]
- apical complex; Metapenaeus ensis [Hu 2007a]
- cell surface (main localization. The 80-kDa precursor protein is noncovalently associated with the S-layer proteins, while the 47-kDa mature form is tightly associated with the underlying cell wall); Clostridioides difficile [ChapetonMontes 2011]
- cytoplasm; Homo sapiens, Fasciola gigantica [Sever 2007, Sullivan 2009, Meemon 2010]
- cytoplasm (CPL is associated with a discrete vesicular structure in the apical region of extracellular parasites but is found in multiple puncta throughout the cytoplasm of intracellular replicating parasites); Toxoplasma gondii [Larson 2009]
- cytoplasm (the protease translocates to the cytoplasm in non proliferative cells); Homo sapiens [Puchi 2010]
- cytosol (cathepsin L isoform CRA-b); Homo sapiens [Sansanwal 2010]
- endosome; Homo sapiens [Diederich 2009]
- extracellular; Homo sapiens, Spodoptera frugiperda, Clonorchis sinensis, Helicoverpa armigera [Klose 2006, Johnson 2005, Li 2009b, Yang 2017]
- extracellular (and intracellular); Paramecium tetraurelia [V÷lkel 1996]
- extracellular (minor localization); Clostridioides difficile [ChapetonMontes 2011]
- extracellular (p4165aa, a 65 amino acid segment of the p41 splice variant of major histocompatibility complex class II-associated invariant chain, stabilizes cathepsin L in the extracellular environment and induces a local decrease in the concentration of matrix-degrading enzymes during inflammation. Through its interaction with cathepsin L, complex class II-associated invariant chain Ii may control the migratory response of antigen-presenting cells and/or the recruitment of effectors of the inflammatory response); Mus musculus [Fiebiger 2002]
- extracellular (the 32 kDa form of cathepsin L is secreted directly from HT-1080 fibrosarcoma cells and not via lysosomal exocytosis, while cathepsin L is secreted via lysosomal exocytosis by several types of cancer cells, including prostate and breast cancer cells. Analysis of the mechanism underlying the secretion of the active 32-kDa cathepsin L form into the medium by HT 1080 cells, overview); Homo sapiens [BRENDA reference 755110]
- extracellular (the enzyme has a putative signal peptide cleavage site, pro-region cleavage site); Haliotis discus hannai [Shen 2015]
- extracellular (the enzyme is secreted); Homo sapiens [Pranjol 2019]
- lysosome; Gallus gallus, Homo sapiens, Rattus norvegicus, Mus musculus, Sus scrofa [Dufour 1987, Guncar 1999, Aranishi 1997, Kirschke 1977, Laurent-Matha 2006, Goulet 2006, Ohshita 2006, Spira 2007, Bulynko 2006, Song 2010, Zheng 2009, Hsu 2009, Klose 2010, Wartmann 2010, Konjar 2010, Urbanelli 2010, Dennemaerker 2010, Savalas 2011, Tamhane 2016, Pranjol 2019, Korenc 2015, Sosnowski 2016, BRENDA reference 755110]
- lysosome (mature cathepsin L); Homo sapiens [Lankelma 2010]
- lysosome (the pro-enzyme is normally activated in the acidic environment of lysosomes); Homo sapiens [Leto 2010]
- nucleus; Mus musculus, Homo sapiens, Rattus norvegicus [Bulynko 2006, Sullivan 2009, Fei 2009, Ceru 2010, Adams-Cioaba 2011, Tamhane 2016]
- nucleus (cathepsin L isoform CRA-b); Homo sapiens [Sansanwal 2010]
- nucleus (the protease associates to the mitotic spindle during mitosis and remains in the nuclei in binuclear cells); Homo sapiens [Puchi 2010]
- perinuclear region (cathepsin L isoform CRA-b); Homo sapiens [Sansanwal 2010]
- plasma membrane (apical); Homo sapiens [Tamhane 2016]
- secretory vesicle; Mus musculus [Minokadeh 2010, Hook 2012]
- secretory vesicle (procathepsin L); Homo sapiens [Lankelma 2010]
- vacuole; Metapenaeus ensis [Hu 2007a]

References:
[Dufour 1987] Dufour, E.; Obled, A.; Valin, C.; Bechet, D.; Ribadeau-Dumas, B.; Huet, J.C. Purification and amino acid sequence of chicken liver cathepsin L (1987), Biochemistry, 26, 5689-5695.
[Recklies 1985] Recklies, A.D.; Mort, J.S. Rat mammary gland in culture secretes a stable high molecular weight form of cathepsin L (1985), Biochem. Biophys. Res. Commun., 131, 402-407.
[Guncar 1999] Guncar, G.; Pungercic, G.; Klemencic, I.; Turk, V.; Turk, D. Crystal structure of HMC class II-associated p41 li fragment bound to cathepsin I reveals the structural basis for differentiation between cathepsin L and S (1999), EMBO J., 18, 793-803.
[Aranishi 1997] Aranishi, F.; Ogata, H.; Hara, K.; Osatomi, K.; Ishihara, T.M. Purification and characterization of cathepsin L from hepatopancreas of carp Cyprinus carpio (1997), Comp. Biochem. Physiol. B, 118, 531-537.
[Kirschke 1977] Kirschke, H.; Langner, J.; Wiederanders, B.; Ansorge, S.; Bohley, P. Cathepsin L. A new proteinase from rat-liver lysosomes (1977), Eur. J. Biochem., 74, 293-301.
[V÷lkel 1996] V÷lkel, H.; Kurz, U.; Linder, J.; Klumpp, S.; Gnau, V.; Jung, G.; Schultz, J.E. Cathepsin L is an intracellular and extracellular protease in Paramecium tetraurelia. Purification, cloning, sequencing and specific inhibition by its expressed propeptide (1996), Eur. J. Biochem., 238, 198-206.
[Fiebiger 2002] Fiebiger, E.; Maehr, R.; Villadangos, J.; Weber, E.; Erickson, A.; Bikoff, E.; Ploegh, H.L.; Lennon-Dumenil, A.M. Invariant chain controls the activity of extracellular cathepsin L (2002), J. Exp. Med., 196, 1263-1269.
[Klose 2006] Klose, A.; Zigrino, P.; Dennhoefer, R.; Mauch, C.; Hunzelmann, N. Identification and discrimination of extracellularly active cathepsins B and L in high-invasive melanoma cells (2006), Anal. Biochem., 353, 57-62.
[Johnson 2005] Johnson, G.D.; Jiang, W. Characterization of cathepsin L secreted by Sf21 insect cells (2005), Arch. Biochem. Biophys., 444, 7-14.
[Laurent-Matha 2006] Laurent-Matha, V.; Derocq, D.; Prebois, C.; Katunuma, N.; Liaudet-Coopman, E. Processing of human cathepsin D is independent of its catalytic function and auto-activation: involvement of cathepsins L and B (2006), J. Biochem., 139, 363-371.
[Goulet 2006] Goulet, B.; Truscott, M.; Nepveu, A. A novel proteolytically processed CDP/Cux isoform of 90 kDa is generated by cathepsin L (2006), Biol. Chem., 387, 1285-1293.
[Ohshita 2006] Ohshita, T.; Hiroi, Y. Cathepsin L plays an important role in the lysosomal degradation of L-lactate dehydrogenase (2006), Biosci. Biotechnol. Biochem., 70, 2254-2261.
[Hu 2007a] Hu, K.J.; Leung, P.C. Food digestion by cathepsin L and digestion-related rapid cell differentiation in shrimp hepatopancreas (2007), Comp. Biochem. Physiol. B, 146, 69-80.
[Spira 2007] Spira, D.; Stypmann, J.; Tobin, D.J.; Petermann, I.; Mayer, C.; Hagemann, S.; Vasiljeva, O.; Guenther, T.; Schuele, R.; Peters, C.; Reinheckel, T. Cell type-specific functions of the lysosomal protease cathepsin L in the heart (2007), J. Biol. Chem., 282, 37045-37052.
[Sever 2007] Sever, S.; Altintas, M.M.; Nankoe, S.R.; Moeller, C.C.; Ko, D.; Wei, C.; Henderson, J.; del Re, E.C.; Hsing, L.; Erickson, A.; Cohen, C.D.; Kretzler, M.; Kerjaschki, D.; Rudensky, A.; Nikolic, B.; Reiser, J. Proteolytic processing of dynamin by cytoplasmic cathepsin L is a mechanism for proteinuric kidney disease (2007), J. Clin. Invest., 117, 2095-2104.
[Bulynko 2006] Bulynko, Y.A.; Hsing, L.C.; Mason, R.W.; Tremethick, D.J.; Grigoryev, S.A. Cathepsin L stabilizes the histone modification landscape on the Y chromosome and pericentromeric heterochromatin (2006), Mol. Cell. Biol., 26, 4172-4184.
[Sullivan 2009] Sullivan, S.; Tosetto, M.; Kevans, D.; Coss, A.; Wang, L.; ODonoghue, D.; Hyland, J.; Sheahan, K.; Mulcahy, H.; OSullivan, J. Localization of nuclear cathepsin L and its association with disease progression and poor outcome in colorectal cancer (2009), Int. J. Cancer, 125, 54-61.
[Huang 2009] Huang, R.; Que, X.; Hirata, K.; Brinen, L.S.; Lee, J.H.; Hansell, E.; Engel, J.; Sajid, M.; Reed, S. The cathepsin L of Toxoplasma gondii (TgCPL) and its endogenous macromolecular inhibitor, toxostatin (2009), Mol. Biochem. Parasitol., 164, 86-94.
[Li 2009b] Li, Y.; Hu, X.; Liu, X.; Xu, J.; Hu, F.; Ma, C.; Yu, X. Molecular cloning and analysis of stage and tissue-specific expression of Cathepsin L-like protease from Clonorchis sinensis (2009), Parasitol. Res., 105, 447-452.
[Song 2010] Song, G.; Bailey, D.W.; Dunlap, K.A.; Burghardt, R.C.; Spencer, T.E.; Bazer, F.W.; Johnson, G.A. Cathepsin B, cathepsin L, and cystatin C in the porcine uterus and placenta: potential roles in endometrial/placental remodeling and in fluid-phase transport of proteins secreted by uterine epithelia across placental areolae (2010), Biol. Reprod., 82, 854-864.
[Shimada 2010] Shimada, N.; Ohno-Matsui, K.; Iseki, S.; Koike, M.; Uchiyama, Y.; Wang, J.; Yoshida, T.; Sato, T.; Peters, C.; Mochizuki, M.; Morita, I. Cathepsin L in bone marrow-derived cells is required for retinal and choroidal neovascularization (2010), Am. J. Pathol., 176, 2571-2580.
[Zheng 2009] Zheng, X.; Chu, F.; Chou, P.; Gallati, C.; Dier, U.; Mirkin, B.; Mousa, S.; Rebbaa, A. Cathepsin L inhibition suppresses drug resistance in vitro and in vivo: A putative mechanism (2009), Am. J. Physiol. Cell Physiol., 296, C65-C74.
[Hsu 2009] Hsu, K.F.; Wu, C.L.; Huang, S.C.; Wu, C.M.; Hsiao, J.R.; Yo, Y.T.; Chen, Y.H.; Shiau, A.L.; Chou, C.Y. Cathepsin L mediates resveratrol-induced autophagy and apoptotic cell death in cervical cancer cells (2009), Autophagy, 5, 451-460.
[Ueno 2009] Ueno, T.; Takahashi, K. A cathepsin L-specific inhibitor preferentially inhibits degradation of autophagosomal LC3 and GABARAP in HeLa and Huh-7 cells (2009), Autophagy, 5, 878-879.
[Yamazaki 2010] Yamazaki, Y.; Kamei, Y.; Sugita, S.; Akaike, F.; Kanai, S.; Miura, S.; Hirata, Y.; Troen, B.R.; Kitamura, T.; Nishino, I.; Suganami, T.; Ezaki, O.; Ogawa, Y. The cathepsin L gene is a direct target of FOXO1 in skeletal muscle (2010), Biochem. J., 427, 171-178.
[Fortenberry 2010] Fortenberry, Y.M.; Brandal, S.; Bialas, R.C.; Church, F.C. Protein C inhibitor regulates both cathepsin L activity and cell-mediated tumor cell migration (2010), Biochim. Biophys. Acta, 1800, 580-590.
[Leto 2010] Leto, G.; Sepporta, M.V.; Crescimanno, M.; Flandina, C.; Tumminello, F.M. Cathepsin L in metastatic bone disease: therapeutic implications (2010), Biol. Chem., 391, 655-664.
[Fei 2009] Fei, X.F.; Qin, Z.H.; Xiang, B.; Li, L.Y.; Han, F.; Fukunaga, K.; Liang, Z.Q. Olomoucine inhibits cathepsin L nuclear translocation, activates autophagy and attenuates toxicity of 6-hydroxydopamine (2009), Brain Res., 1264, 85-97.
[Almaguel 2010] Almaguel, F.G.; Liu, J.W.; Pacheco, F.J.; De Leon, D.; Casiano, C.A.; De Leon, M. Lipotoxicity-mediated cell dysfunction and death involve lysosomal membrane permeabilization and cathepsin L activity (2010), Brain Res., 1318, 133-143.
[Martinez 2010] Martinez, O.; Johnson, J.; Manicassamy, B.; Rong, L.; Olinger, G.G.; Hensley, L.E.; Basler, C.F. Zaire Ebola virus entry into human dendritic cells is insensitive to cathepsin L inhibition (2010), Cell. Microbiol., 12, 148-157.
[Klose 2010] Klose, A.; Wilbrand-Hennes, A.; Brinckmann, J.; Hunzelmann, N. Alternate trafficking of cathepsin L in dermal fibroblasts induced by UVA radiation (2010), Exp. Dermatol., 19, e117-e123.
[Xu 2009] Xu, X.; Yuan, G.; Liu, W.; Zhang, Y.; Chen, W. Expression of cathepsin L in nasopharyngeal carcinoma and its clinical significance (2009), Exp. Oncol., 31, 102-105.
[Meemon 2010] Meemon, K.; Khawsuk, W.; Sriburee, S.; Meepool, A.; Sethadavit, M.; Sansri, V.; Wanichanon, C.; Sobhon, P. Fasciola gigantica: histology of the digestive tract and the expression of cathepsin L (2010), Exp. Parasitol., 125, 371-379.
[Zeeuwen 2010] Zeeuwen, P.L.; van Vlijmen-Willems, I.M.; Cheng, T.; Rodijk-Olthuis, D.; Hitomi, K.; Hara-Nishimura, I.; John, S.; Smyth, N.; Reinheckel, T.; Hendriks, W.J.; Schalkwijk, J. The cystatin M/E-cathepsin L balance is essential for tissue homeostasis in epidermis, hair follicles, and cornea (2010), FASEB J., 24, 3744-3755.
[Wartmann 2010] Wartmann, T.; Mayerle, J.; Kaehne, T.; Sahin-Toth, M.; Ruthenbuerger, M.; Matthias, R.; Kruse, A.; Reinheckel, T.; Peters, C.; Weiss, F.U.; Sendler, M.; Lippert, H.; Schulz, H.U.; Aghdassi, A.; Dummer, A.; Teller, S.; Halangk, W.; Lerch, M.M. Cathepsin L inactivates human trypsinogen, whereas cathepsin L-deletion reduces the severity of pancreatitis in mice (2010), Gastroenterology, 138, 726-737.
[Konjar 2010] Konjar, S.; Sutton, V.R.; Hoves, S.; Repnik, U.; Yagita, H.; Reinheckel, T.; Peters, C.; Turk, V.; Turk, B.; Trapani, J.A.; Kopitar-Jerala, N. Human and mouse perforin are processed in part through cleavage by the lysosomal cysteine proteinase cathepsin L (2010), Immunology, 131, 257-267.
[Larson 2009] Larson, E.T.; Parussini, F.; Huynh, M.H.; Giebel, J.D.; Kelley, A.M.; Zhang, L.; Bogyo, M.; Merritt, E.A.; Carruthers, V.B. Toxoplasma gondii cathepsin L is the primary target of the invasion-inhibitory compound morpholinurea-leucyl-homophenyl-vinyl sulfone phenyl (2009), J. Biol. Chem., 284, 26839-26850.
[Ceru 2010] Ceru, S.; Konjar, S.; Maher, K.; Repnik, U.; Krizaj, I.; Bencina, M.; Renko, M.; Nepveu, A.; Zerovnik, E.; Turk, B.; Kopitar-Jerala, N. Stefin B interacts with histones and cathepsin L in the nucleus (2010), J. Biol. Chem., 285, 10078-10086.
[Puchi 2010] Puchi, M.; Garcia-Huidobro, J.; Cordova, C.; Aguilar, R.; Dufey, E.; Imschenetzky, M.; Bustos, P.; Morin, V. A new nuclear protease with cathepsin L properties is present in Hela and Caco-2 cells (2010), J. Cell. Biochem., 111, 1099-1106.
[Villa-Mancera 2011] Villa-Mancera, A.; Quiroz-Romero, H.; Correa, D.; Alonso, R.A. Proteolytic activity in Fasciola hepatica is reduced by the administration of cathepsin L mimotopes (2011), J. Helminthol., 85, 51-55.
[Hood 2010] Hood, C.L.; Abraham, J.; Boyington, J.C.; Leung, K.; Kwong, P.D.; Nabel, G.J. Biochemical and structural characterization of cathepsin L-processed Ebola virus glycoprotein: implications for viral entry and immunogenicity (2010), J. Virol., 84, 2972-2982.
[Lankelma 2010] Lankelma, J.M.; Voorend, D.M.; Barwari, T.; Koetsveld, J.; Van der Spek, A.H.; De Porto, A.P.; Van Rooijen, G.; Van Noorden, C.J. Cathepsin L, target in cancer treatment? (2010), Life Sci., 86, 225-233.
[Urbanelli 2010] Urbanelli, L.; Trivelli, F.; Ercolani, L.; Sementino, E.; Magini, A.; Tancini, B.; Franceschini, R.; Emiliani, C. Cathepsin L increased level upon Ras mutants expression: the role of p38 and p44/42 MAPK signaling pathways (2010), Mol. Cell. Biochem., 343, 49-57.
[Minokadeh 2010] Minokadeh, A.; Funkelstein, L.; Toneff, T.; Hwang, S.R.; Beinfeld, M.; Reinheckel, T.; Peters, C.; Zadina, J.; Hook, V. Cathepsin L participates in dynorphin production in brain cortex, illustrated by protease gene knockout and expression (2010), Mol. Cell. Neurosci., 43, 98-107.
[Dennemaerker 2010] Dennemaerker, J.; Lohmueller, T.; Mayerle, J.; Tacke, M.; Lerch, M.M.; Coussens, L.M.; Peters, C.; Reinheckel, T. Deficiency for the cysteine protease cathepsin L promotes tumor progression in mouse epidermis (2010), Oncogene, 29, 1611-1621.
[Beinfeld 2009] Beinfeld, M.C.; Funkelstein, L.; Foulon, T.; Cadel, S.; Kitagawa, K.; Toneff, T.; Reinheckel, T.; Peters, C.; Hook, V. Cathepsin L plays a major role in cholecystokinin production in mouse brain cortex and in pituitary AtT-20 cells: protease gene knockout and inhibitor studies (2009), Peptides, 30, 1882-1891.
[Sansanwal 2010] Sansanwal, P.; Shukla, A.A.; Das, T.K.; Chauhan, S.S. Truncated human cathepsin L, encoded by a novel splice variant, exhibits altered subcellular localization and cytotoxicity (2010), Protein Pept. Lett., 17, 238-245.
[Yamaguchi 2009] Yamaguchi, M.; Tahara, Y.; Makino, T.; Shimizu, T.; Date, A. Comparison of cathepsin L activity in cheek and forearm stratum corneum in young female adults (2009), Skin Res. Technol., 15, 370-375.
[Yoshii 2009] Yoshii, H.; Kamiyama, H.; Minematsu, K.; Goto, K.; Mizota, T.; Oishi, K.; Katunuma, N.; Yamamoto, N.; Kubo, Y. Cathepsin L is required for ecotropic murine leukemia virus infection in NIH3T3 cells (2009), Virology, 394, 227-234.
[Diederich 2009] Diederich, S.; Dietzel, E.; Maisner, A. Nipah virus fusion protein: influence of cleavage site mutations on the cleavability by cathepsin L, trypsin and furin (2009), Virus Res., 145, 300-306.
[Savalas 2011] Savalas, L.R.; Gasnier, B.; Damme, M.; Luebke, T.; Wrocklage, C.; Debacker, C.; Jezegou, A.; Reinheckel, T.; Hasilik, A.; Saftig, P.; Schroeder, B. Disrupted in renal carcinoma 2 (DIRC2), a novel transporter of the lysosomal membrane, is proteolytically processed by cathepsin L (2011), Biochem. J., 439, 113-128.
[Hook 2012] Hook, V.; Funkelstein, L.; Wegrzyn, J.; Bark, S.; Kindy, M.; Hook, G. Cysteine cathepsins in the secretory vesicle produce active peptides: Cathepsin L generates peptide neurotransmitters and cathepsin B produces beta-amyloid of Alzheimers disease (2012), Biochim. Biophys. Acta, 1824, 89-104.
[Li 2010] Li, W.W.; Jin, X.K.; He, L.; Jiang, H.; Gong, Y.N.; Xie, Y.N.; Wang, Q. Molecular cloning, characterization, expression and activity analysis of cathepsin L in Chinese mitten crab, Eriocheir sinensis (2010), Fish Shellfish Immunol., 29, 1010-1018.
[Adams-Cioaba 2011] Adams-Cioaba, M.A.; Krupa, J.C.; Xu, C.; Mort, J.S.; Min, J. Structural basis for the recognition and cleavage of histone H3 by cathepsin L (2011), Nat. Commun., 2, 197.
[Janoir 2007] Janoir, C.; Pechine, S.; Grosdidier, C.; Collignon, A. Cwp84, a surface-associated protein of Clostridium difficile, is a cysteine protease with degrading activity on extracellular matrix proteins (2007), J. Bacteriol., 189, 7174-7180.
[ChapetonMontes 2011] ChapetonMontes, D.; Candela, T.; Collignon, A.; Janoir, C. Localization of the Clostridium difficile cysteine protease Cwp84 and insights into its maturation process (2011), J. Bacteriol., 193, 5314-5321.
[Sansri 2013] Sansri, V.; Changklungmoa, N.; Chaichanasak, P.; Sobhon, P.; Meemon, K. Molecular cloning, characterization and functional analysis of a novel juvenile-specific cathepsin L of Fasciola gigantica (2013), Acta Trop., 128, 76-84.
[Hu 2014] Hu, X.; Hu, X.; Hu, B.; Wen, C.; Xie, Y.; Wu, D.; Tao, Z.; Li, A.; Gao, Q. Molecular cloning and characterization of cathepsin L from freshwater mussel, Cristaria plicata (2014), Fish Shellfish Immunol., 40, 446-454.
[Waniek 2012] Waniek, P.; Pacheco Costa, J.; Jansen, A.; Costa, J.; Araujo, C. Cathepsin L of Triatoma brasiliensis (Reduviidae, Triatominae): Sequence characterization, expression pattern and zymography (2012), J. Insect Physiol., 58, 178-187.
[Wang 2013] Wang, Y.R.; Qin, S.; Han, R.; Wu, J.C.; Liang, Z.Q.; Qin, Z.H.; Wang, Y. Cathepsin L plays a role in quinolinic acid-induced NF-?b activation and excitotoxicity in rat striatal neurons (2013), PLoS ONE, 8, e75702.
[Shivanna 2014] Shivanna, V.; Kim, Y.; Chang, K.O. Endosomal acidification and cathepsin L activity is required for calicivirus replication (2014), Virology, 464-465, 287-295.
[Tamhane 2016] Tamhane, T.; Lllukkumbura, R.; Lu, S.; Maelandsmo, G.M.; Haugen, M.H.; Brix, K. Nuclear cathepsin L activity is required for cell cycle progression of colorectal carcinoma cells (2016), Biochimie, 122, 208-218 .
[Dana 2019] Dana, D.; Garcia, J.; Bhuiyan, A.I.; Rathod, P.; Joo, L.; Novoa, D.A.; Paroly, S.; Fath, K.R.; Chang, E.J.; Pathak, S.K. Cell penetrable, clickable and tagless activity-based probe of human cathepsin L (2019), Bioorg. Chem., 85, 505-514 .
[Pranjol 2019] Pranjol, M.Z.I.; Gutowski, N.J.; Hannemann, M.; Whatmore, J.L. Cathepsin L induces proangiogenic changes in human omental microvascular endothelial cells via activation of the ERK1/2 pathway (2019), Curr. Cancer Drug Targets, 19, 231-242 .
[Korenc 2015] Korenc, M.; Lenarcic, B.; Novinec, M. Human cathepsin L, a papain-like collagenase without proline specificity (2015), FEBS J., 282, 4328-4340 .
[Sosnowski 2016] Sosnowski, P.; Turk, D. Caught in the act the crystal structure of cleaved cathepsin L bound to the active site of cathepsin L (2016), FEBS Lett., 590, 1253-1261 .
[Shen 2015] Shen, J.D.; Cai, Q.F.; Yan, L.J.; Du, C.H.; Liu, G.M.; Su, W.J.; Ke, C.; Cao, M.J. Cathepsin L is an immune-related protein in Pacific abalone (Haliotis discus hannai) - purification and characterization (2015), Fish Shellfish Immunol., 47, 986-995 .
[Yang 2017] Yang, C.; Lin, X.W.; Xu, W.H. Cathepsin L participates in the remodeling of the midgut through dissociation of midgut cells and activation of apoptosis via caspase-1 (2017), Insect Biochem. Mol. Biol., 82, 21-30 .
[Cao 2017] Cao, Y.; Liu, X.; Li, Y.; Lu, Y.; Zhong, H.; Jiang, W.; Chen, A.F.; Billiar, T.R.; Yuan, H.; Cai, J. Cathepsin L activity correlates with proteinuria in chronic kidney disease in humans (2017), Int. Urol. Nephrol., 49, 1409-1417 .
[Ma 2019] Ma, C.; Liang, K.; Tang, L.; He, S.; Liu, X.; He, M.; Li, Y. Identification and characteristics of a cathepsin L-like cysteine protease from Clonorchis sinensis (2019), Parasitol. Res., 118, 829-835 .
[Hernandez Alvarez 2015] Hernandez Alvarez, L.; Naranjo Feliciano, D.; Hernandez Gonzalez, J.E.; de Oliveira Soares, R.O.; Barreto Gomes, D.E.; Pascutti, P.G. Insights into the Interactions of Fasciola hepatica cathepsin L3 with a substrate and potential novel inhibitors through in silico approaches (2015), PLoS Negl. Trop. Dis., 9, e0003759 .
[BRENDA reference 755110] BRENDA reference 755110 
[Leon-Janampa 2019] Leon-Janampa, N.; Liendo, R.; Gilman, R.H.; Padilla, C.; Garcia, H.H.; Gonzales, A.; Sheen, P.; Pajuelo, M.J.; Zimic, M.; Zimic, M. Characterization of a novel cathepsin L-like protease from Taenia solium metacestodes for the immunodiagnosis of porcine cysticercosis (2019), Vet. Parasitol., 267, 9-16 .